Caption: Schematic diagram of Axin domains, molecular interactions and Cdk5-dependent phosphorylation site. Axin possesses functional domains including the Regulators of G protein signaling (RGS which interacts with adenomatosis polyposis coli, APC) and DIX domains. Axin contains domains for interacting with other proteins such as MEKK1 (MID), GSK3β (GID), and β-catenin (CID). A small molecule, XAV939, stabilizes Axin by inhibiting the poly-ADP-ribosylating enzyme tankyrase which stimulates Axin degradation through the ubiquitin-proteasome pathway. It is worth noting that the Cdk5-dependent phosphorylation site (Thr485) is located close to the nuclear export signal (NES) of Axin (amino acids 413–423).
Paper: Emerging roles of Axin in cerebral cortical development. Tao Ye, et al. Front Cell Neurosci. 2015;9:217. PMC4458687, F1
Pathway figure: Schematic diagram of Axin domains, molecular interactions and Cdk5-dependent phosphorylation site
